Possible Homo sapiens genes, matched automatically to the figure's text: TLR4, AIR, ABCA1, ABCG1, LDLR

Caption: Alveolar epithelial type II cells and alveolar macrophages likely receive cholesterol from circulating low density lipoprotein and high density lipoprotein (LDL, HDL) through the LDL receptor (LDLR) and scavenger receptor B type I (SR-BI), respectively. HDL is also the major source of the antioxidant vitamin E for type II cells. Class A scavenger receptors (SR-A) on macrophages play a role in clearance of oxidized alveolar lipids that may otherwise mediate cytotoxic and pro-inflammatory effects. The disposal pathway for cholesterol from type II cells and macrophages involves the cholesterol efflux transporters ATP Binding Cassette (ABC) A1 and ABCG1, and perhaps also SR-BI. ABCA1 also mediates basolateral surfactant efflux from type II cells; deletion of either ABCA1 or ABCG1 leads to severe surfactant proteinosis and lipidosis. Disordered cholesterol/phospholipid trafficking through the lung, such as with ABCG1 deletion, alters immune cell trafficking to the lung as well as the lung’s immune responsiveness to a variety of environmental exposures, indicating that there is intimate crosstalk between lipid and immune homeostasis in the lung.
Paper: Emerging Roles for Cholesterol and Lipoproteins in Lung Disease. Kymberly M. Gowdy, et al. Pulm Pharmacol Ther. ;26(4):430-437. PMC3466369, Figure 1
Pathway figure: Emerging Roles for Cholesterol and Lipoproteins in Lung Disease
